MRX15 (SGD:S000005323)
GO-CAM causal activity model. Organism: Saccharomyces cerevisiae S288C.

Annotated activities:
- MRX15 has mitochondrial ribosome binding [PMID 30091672]
- MRX15 acts in protein insertion into mitochondrial inner membrane from matrix [PMID 30091672]
Other statements:
- MRX15 (located in mitochondrial inner membrane) [PMID 30091672]
- MRX15 (located in mitochondrion) [PMID 24769239]